Molecular underpinnings of necroptosis involve not only the conventional TNF/TNFR1-mediated signaling cascade but also the engagement of various other receptors such as FASL, TRAIL, IFNA/B, and LPS
Focus on necroptosis: its role in the pathogenesis and therapeutic potential of osteoarthritis. Yuhong Ouyang, et al. Front Immunol. 2026 Mar 30;17(NA). PMC13071503, F1

The molecular underpinnings of necroptosis involve not only the conventional TNF/TNFR1-mediated signaling cascade but also the engagement of various other receptors such as FASL, TRAIL, IFNα/β, and LPS. These ligands trigger their specific receptors, consequently activating the TRIF and RIPK1 signaling pathways. Following this activation, the receptors interact with RIPK3 via their RHIM (receptor interacting protein homotypic interaction motif) domains, which facilitates the activation of RIPK3. Once activated, RIPK3 phosphorylates MLKL, leading to its oligomerization, integration into the membrane, and disruption of intracellular membranes, ultimately culminating in the process of necroptosis. Additionally, hydrogen peroxide has been shown to stimulate the production of ROS, which subsequently induces mitochondrial dysfunction through interactions with mitochondrial proteins and activation of the PARP-AIF pathway, thereby promoting necroptosis

Possible Homo sapiens genes, matched automatically to the figure's text: TNF, TRADD, FAS, IFNR, TLR4, TLR3, FADD, TAB1, TAB2, MLKL
